Nuclear to cytoplasmic shuttling of ERK promotes differentiation of muscle stem/progenitor cells.
Nuclear to cytoplasmic shuttling of ERK promotes differentiation of muscle stem/progenitor cells. Inbal Michailovici, et al. Development. 2014 Jul;141(13):2611-2620. PMC4067960, F7

Mathematical model describing the switch-like behavior of myogenic cells from proliferation to differentiation and its regulation by nuclear translocation of ERK. (A) Mechanistic model describing FGF-ERK signaling pathway. FGF signaling leads to phosphorylation of MEK and ERK in a sequential manner, followed by their translocation to the nucleus to activate target genes associated with proliferation of myogenic progenitors. (B) Inhibition of the FGF-ERK pathway leads to shuttling of ERK to the cytoplasm and consequently to myogenic differentiation. Inhibitors are SU5402 (green X), which blocks FGFR activity; UO126 (orange X), which prevents phosphorylation of ERK by MEK; EPE peptide (red X) reduces ERK translocation into the nucleus. (C) Simulated time course of the FGF-ERK pathway shows a switch taking place between FGF-treated cells in which myogenesis is inhibited and robust myogenesis in the presence of all other conditions. Low FGF signaling/SU5402, green solid line; UO126, orange dotted line; UO126+FGF, orange solid line; EPE, red dotted line; EPE+FGF, red solid line. (D) Modeling dose-response curves of phosphorylated ERK as a function of FGF levels. Shuttling of ERK between the cytoplasm and the nucleus transforms a graded response (no shuttling, blue) to a bi-stable on-off switch (shuttling, black) between the two cell fates: proliferation or differentiation.

Automatic matches of the figure's words to Homo sapiens gene names (unchecked): FGF16, MAPK3, FGF22, FGF8, FGF17, FGF7, FGF4, MAPK1, FGF9, FGF10, FGF20, FGF23, FGF5, FGF3, FGF18, FGF14, FGF1, FGF6, FGF19, FGF12, FGF21, FGF2, FGF13, FGF11
